CTP biosynthesis via de novo pathway in Streptococcus pyogenes serotype M18 (strain MGAS8232)

Class: Pyrimidine metabolism

Sub-pathway: UDP from UMP (UMPK route)
Step 1 of 1: Uridylate kinase, gene pyrH (spyM18_0505), UniProt P65940, EC 2.7.4.22
  UMP + ATP = UDP + ADP [RHEA:24400]
  Regulation: Allosterically activated by GTP. Inhibited by UTP.
  Location: Cytoplasm
  Function: Catalyzes the reversible phosphorylation of UMP to UDP.
  Evidence for the pathway: by sequence model

Sub-pathway: CTP from UDP
Step 2 of 2: CTP synthase, gene pyrG (spyM18_1959), UniProt Q8NZF8, EC 6.3.4.2
  UTP + L-glutamine + ATP + H2O = CTP + L-glutamate + ADP + phosphate + 2 H(+) [RHEA:26426]
  L-glutamine + H2O = L-glutamate + NH4(+) [RHEA:15889]
  UTP + NH4(+) + ATP = CTP + ADP + phosphate + 2 H(+) [RHEA:16597]
  Regulation: Allosterically activated by GTP, when glutamine is the substrate; GTP has no effect on the reaction when ammonia is the substrate. The allosteric effector GTP functions by stabilizing the protein conformation that binds the tetrahedral intermediate(s) formed during glutamine hydrolysis. Inhibited by the product CTP, via allosteric rather than competitive inhibition.
  Function: Catalyzes the ATP-dependent amination of UTP to CTP with either L-glutamine or ammonia as the source of nitrogen. Regulates intracellular CTP levels through interactions with the four ribonucleotide triphosphates.
  Evidence for the pathway: by sequence model
